Reaction: N-acetyl-D-glucosamine + alpha-D-galactose 1-phosphate = beta-D-galactosyl-(1->3)-N-acetyl-D-glucosamine + phosphate
Mass and charge balanced.
Compounds:
- N-acetyl-D-glucosamine (MNXM1105935; chebi:506227), C8H15NO6, charge 0, SMILES CC(=O)N[C@H]1C(O)O[C@H](CO)[C@@H](O)[C@@H]1O
- alpha-D-galactose 1-phosphate (MNXM1364213; chebi:58336), C6H11O9P, charge -2, SMILES O=P([O-])([O-])O[C@H]1O[C@H](CO)[C@H](O)[C@H](O)[C@H]1O
- beta-D-galactosyl-(1->3)-N-acetyl-D-glucosamine (MNXM1106995; chebi:27707), C14H25NO11, charge 0, SMILES CC(=O)N[C@H]1C(O)O[C@H](CO)[C@@H](O)[C@@H]1O[C@@H]1O[C@H](CO)[C@H](O)[C@H](O)[C@H]1O
- phosphate (MNXM9; chebi:43474), HO4P, charge -2, SMILES [H]OP(=O)([O-])[O-]

The same reaction in each source database:
- KEGG: Lacto-N-biose + Orthophosphate <=> alpha-D-Galactose 1-phosphate + N-Acetyl-D-glucosamine
- MetaCyc: lacto-N-biose I + phosphate => alpha-D-galactose 1-phosphate + N-acetyl-D-glucosamine
- Rhea: beta-D-galactosyl-(1->3)-N-acetyl-D-glucosamine + phosphate = alpha-D-galactose 1-phosphate + N-acetyl-D-glucosamine
- ModelSEED: Phosphate + Lacto-N-biose = N-Acetyl-D-glucosamine + D-Galactose 1-phosphate

Names: beta-D-galactopyranosyl-(13)-N-acetyl-D-hexosamine:phosphate galactosyltransferase; beta-D-Galactopyranosyl-(13)-N-acetyl-D-hexosamine:phosphate galactosyltransferase; R05326; beta-D-Galactopyranosyl-(13)-N-acetyl-D-hexosamine:phosphate; beta-D-galactopyranosyl-(1->3)-N-acetyl-D-hexosamine:phosphate galactosyltransferase; 1,3-beta-galactosyl-N-acetylhexosamine phosphorylase
EC numbers: 2.4.1.211 (1,3-beta-galactosyl-N-acetylhexosamine phosphorylase)
Source identifiers: KEGG R05326, MetaCyc 2.4.1.211-RXN, Rhea 20285, ModelSEED rxn03634
MetaNetX MNXR196457
